# hsa-miR-1291

Organism: Homo sapiens
Source: miRTarBase
Content: experimentally tested microRNA to target interactions; genes are those of the organism named

Repressed targets with strong evidence (5):
- TYR (tyrosinase): Luciferase reporter assay, qRT-PCR, Western blotting; PMID 33318297
- ERN1 (endoplasmic reticulum to nucleus signaling 1): GFP reporter assay (site GTACCGCCCCCGGAGCCAGGGCCG, GTACCGCCCCCGGAGCCACGCCGG); PMID 23598528
- SLC2A1 (solute carrier family 2 member 1): Luciferase reporter assay, qRT-PCR, Western blot (site AGGGAGGAGAGGGGAAGGGCCAG, AGGGAGGAGAGGGGAG); PMID 23889809
- CPT1C (carnitine palmitoyltransferase 1C): Immunohistochemistry (IHC), Immunoprecipitaion (IP), Luciferase reporter assay, qRT-PCR, Western blotting; PMID 32641987
- ABCC1 (ATP binding cassette subfamily C member 1 (ABCC1 blood group)): Luciferase reporter assay, Western blot (site AUAUCUGGUCAGAACUGCAGGGCCU, CCCUUGGCAGUGUCCCAGGGCCC); PMID 23686318

Weak evidence from HITS-CLIP, PMID 19536157 (6):
VANGL2, NDUFV3, INKA2, EHHADH, PSMF1, SCAMP2

Weak evidence from HITS-CLIP, PMID 23313552 (5):
- ANGEL1 (angel homolog 1)
- HNRNPA1 (heterogeneous nuclear ribonucleoprotein A1)
- HNRNPA1L2 (heterogeneous nuclear ribonucleoprotein A1 like 2)
- OSCAR (osteoclast associated Ig-like receptor)
- USP9Y (ubiquitin specific peptidase 9 Y-linked)

Weak evidence from HITS-CLIP, PMID 23824327 (7):
LENG9, OLFML2A, PPM1F, SACK1F, SCO1, SLX4, SPINT3

Weak evidence from HITS-CLIP, PMID 27418678 (1):
- ZC3H12D (zinc finger CCCH-type containing 12D)

Weak evidence from HITS-CLIP, PMID 28735896 (1):
- TMEM132B (transmembrane protein 132B)

Weak evidence from PAR-CLIP, PMID 20371350 (3):
- VWA5A (von Willebrand factor A domain containing 5A)
- IQSEC3 (IQ motif and Sec7 domain ArfGEF 3)
- ARL6IP1 (ARL6 interacting reticulophagy regulator 1)

Weak evidence from PAR-CLIP, PMID 21572407 (2):
- GTPBP2 (GTP binding protein 2)
- LIMD1 (LIM domain containing 1)

Weak evidence from PAR-CLIP, PMID 22012620 (4):
C6orf47, CASP16P, ETV5, ZNF148

Weak evidence from PAR-CLIP, PMID 22291592 (2):
CHRNB2, SLC12A7

Weak evidence from PAR-CLIP, PMID 23446348 (7):
- GOLGA8B (golgin A8 family member B)
- H2AC11 (H2A clustered histone 11)
- H4C8 (H4 clustered histone 8)
- KCNK6 (potassium two pore domain channel subfamily K member 6)
- RAB4A (RAB4A, member RAS oncogene family)
- SPHAR
- UNK (unk zinc finger)

Weak evidence from PAR-CLIP, PMID 23592263 (6):
GOLGA8A, SACK1G, ORMDL1, HMOX1, PFKFB3, ARHGEF2

Weak evidence from PAR-CLIP, PMID 26701625 (5):
- S100A16 (S100 calcium binding protein A16)
- GANAB (glucosidase II alpha subunit)
- RTL10 (retrotransposon Gag like 10)
- ZBTB46 (zinc finger and BTB domain containing 46)
- CAPNS1 (calpain small subunit 1)

Weak evidence from PAR-CLIP, PMID 27292025 (3):
- MINK1 (misshapen like kinase 1)
- TAPBP (TAP binding protein)
- FAM193B (family with sequence similarity 193 member B)
